COL20A1
Organism: Homo sapiens

Complexes listed under this subunit:
- Collagen type XX trimer: COL20A1 x4 [ComplexPortal, PDB; PMID 17876790, 14755292, 1916105; PDB:5kf4]